C1QTNF3 (Homo sapiens): relations recorded in Comparative Toxicogenomics Database

C1QTNF3 is affected by 17beta-estradiol [PMID 31614463]; 2,2',4,4'-Tetrabromodiphenyl ether [PMID 31675489]; 2,4,6-tribromophenol [PMID 31675489]; 2,4-dibromophenyl 2,4,6-tribromophenyl ether [PMID 31675489]; 3,3',5,5'-tetrabromobisphenol A [PMID 31675489]; PhIP [PMID 20816883]; aflatoxin B1 [PMID 27153756]; all-trans-retinoic acid [PMID 21934132]; beauvericin [PMID 29203277]; benzo[a]pyrene [PMID 21839799, 22228805, 27901495, 32234424]; bisphenol A [PMID 31675489]; butanal [PMID 26079696]; copper(II) sulfate [PMID 19549813]; decabromodiphenyl ether [PMID 31675489]; hydrogen peroxide [PMID 20044591]; nickel atom [PMID 24768652, 25583101]; paracetamol [PMID 26690555]; pentanal [PMID 26079696]; sodium arsenite [PMID 29301061, 34032870, 37682722]; sunitinib [PMID 31533062]; thimerosal [PMID 27188386]; triclosan [PMID 30510588]; urethane [PMID 28818685]; valproic acid [PMID 29154799]; vorinostat [PMID 27188386].